PDCD11 (Homo sapiens): relations recorded in Comparative Toxicogenomics Database
Gene-to-gene relations here were derived automatically, often by joining two papers through a shared chemical. They need not mean that one gene acts on the other.

PDCD11 has its expression controlled by FGF2 [PMID 37664457].
PDCD11 has its state changed by OGA.
PDCD11 is affected by 17beta-estradiol [PMID 23019147, 31614463]; 4,4'-sulfonyldiphenol [PMID 31945527]; CGP 52608 [PMID 28238834]; FR900359 [PMID 37730182]; all-trans-retinoic acid [PMID 33167477]; aristolochic acid A [PMID 33212167]; atrazine [PMID 22378314]; beauvericin [PMID 29203277]; bisphenol A [PMID 31601247, 37567409]; cadmium atom [PMID 35301059]; caffeine [PMID 35688186]; cannabidiol [PMID 34122009]; cisplatin [PMID 27594783]; clozapine [PMID 34122009]; coumarin [PMID 35688186]; cyclosporin A [PMID 25562108]; dicrotophos [PMID 28302478]; enzyme inhibitor [PMID 23301498]; fulvestrant [PMID 31601247]; genistein [PMID 23019147]; ivermectin [PMID 32959892]; methyl methanesulfonate [PMID 23649840]; motexafin gadolinium [PMID 16357179]; nickel atom [PMID 25583101]; ribonucleotide.
PDCD11 is affected by valproic acid [PMID 25979313]; zinc acetate [PMID 16357179].
PDCD11 is in a complex with RORA.